RAB42 (RAB42, member RAS oncogene family)
Signalling relations curated in SPIKE. Organism: Homo sapiens.

- Member of: Rab GTPases (family)